Regulator: bilirubin(2-)
Type: small molecule
Organism: Homo sapiens
Identifier: CHEBI:57977

Targets:
- bilirubin(2-) (small molecule) up-regulates the quantity of biliverdin(2-) (small molecule) as its precursor. PMID 7929092